Organism: Blochmanniella floridana

Member: Lipoprotein signal peptidase, gene lspA (Bfl119), UniProt Q7VQK9, EC 3.4.23.36
  Release of signal peptides from bacterial membrane prolipoproteins. Hydrolyzes -Xaa-Yaa-Zaa-|-(S,diacylglyceryl)Cys-, in which Xaa is hydrophobic (preferably Leu), and Yaa (Ala or Ser) and Zaa (Gly or Ala) have small, neutral side chains.
  Location: Cell inner membrane; Multi-pass membrane protein
  Evidence for the pathway: by sequence model

Pathway: lipoprotein biosynthesis (signal peptide cleavage) (protein modification) in Blochmanniella floridana.
